Pathway figure: Repair of ionizing radiation-induced DNA double strand breaks by non-homologous end-joining
Paper: Repair of ionizing radiation-induced DNA double strand breaks by non-homologous end-joining. Brandi L. Mahaney, et al. Biochem J. ;417(3):639-650. PMC2975036, F1
Text mining of the figure suggests these Homo sapiens genes: AGRP, NHEJ1, XRCC6, XRCC5, PRKDC

Caption: (A) IR induces multiple forms of DNA damage including DSBs that contain non-ligatable end groups such as 3’-phosphate and 3’-phosphoglycolate groups (indicated by ◆). (B) The Ku heterodimer (orange) binds the ends of the DSB, tethering the ends together. Recruitment of Ku to the DSB occurs independently of other known NHEJ or DSB repair proteins, consistent with Ku acting as the cornerstone of the NHEJ pathway. (C) Ku translocates inwards, allowing recruitment of DNA-PKcs (blue) such that it binds the extreme termini of the break (D). Recruitment of DNA-PKcs to the DSB requires Ku but no other NHEJ or DSB repair factors. Two DNA-PK molecules (DNA-PKcs bound to DNA-bound Ku) interact to tether the DSB together in what has been termed a “synaptic complex”. This triggers autophosphorylation (yellow circles) of DNA-PKcs in trans (E), inducing a conformational change that causes release of the DNA ends and/or release of phosphorylated DNA-PKcs from the complex. Whether DNA-PKcs is released prior to recruitment of the X4-L4 complex (green) and it’s associated factors (F), or whether it remains part of a multi-protein complex until repair is completed (M) is not known. Inhibition of the protein kinase activity of DNA-PKcs (step E), prevents dissociation of DNA-PKcs (step F), blocking access of NHEJ or other repair factors to the DSB, resulting in radiation sensitivity. (G) A portion of the total cellular DNA-PKcs interacts with the nuclease Artemis (red), but if or when Artemis is released from the DNA-PKcs complex (H) is not known. (I) PNK (pink) interacts with XRCC4 suggesting that it is recruited to the break with the X4-L4 complex (green) (J). XLF (yellow) and DNA pol μ and λ (purple) interact with both X4-L4 and Ku, suggesting that they are recruited after or at the same time as X4-L4 is recruited to the Ku-DNA complex (K). Other processing enzymes such as WRN and APLF (shown in grey) may also be recruited through interactions with DNA-bound Ku, XRCC4 and/or the X4-L4 complex (L). The order of recruitment of processing factors may be flexible and depend on the precise type of DNA damage present at the DSB. Multiple protein-protein and protein-DNA interactions may stabilize the formation of the complex at the DSB as well as aid in retention of NHEJ factors at the break. Once the ends are processed, the X4-L4 complex ligates the ends, repairing the break. Ligation of incompatible DNA ends is aided by the regulatory factor, XLF. How the various factors are released after repair is unknown, however, it is possible that ubiquitylation and/or proteolysis may be involved (N). Reactions requiring or enhanced by the presence of DNA-bound Ku are shown in red.
